Regulated operon: hemAT
Organism: Bacillus subtilis 168
Source: DBTBS 4.1

Genes
Genes Synonyms Direction Genome position Function COG ID
hemAT yhfV - 1112620..1113918 COG0840NT

Operon evidence: Northern blotting (1.3 kb transcript)
Reference: Serizawa M, et al. (2004), Genbank Y14084

Promoters

Binding factor Regulation Location Absolute position Binding seq.(cis-element) Experimental evidence
SigD Promoter ND 1113969..1114017 TCTGCAGCTTCATTCATGTTTCCCTTGGCCGATAAAAAAGAAAAAGGCT Serizawa M, et al. (2004): AR NB

Terminator

Terminator sequence Absolute position Position from stop codon Free energy [kcal/mol] Downstream of
AAAAACCGGTCTGCCATACGGCCGGTTTTTTTGCGTTCAT
     >>>>>>        <<<<<<
1112590..1112609
11..30
-10.1
hemAT
